# REPS2
Type: protein
Organism: Homo sapiens
Identifier: Q8NFH8
Protein name: RalBP1-associated Eps domain-containing protein 2

Curated causal relations that act on it:
CDK1 (Cyclin-dependent kinase 1) down-regulates the activity of REPS2 by phosphorylation at Ser463 (RPRSRSYsSTSIEEA).
  Evidence (PMID 10764745; Cricetulus griseus): Phosphorylation of POB1 and Epsin by p34cdc2 kinase. Their phosphorylation sites (Ser411 of POB1 and Ser357 of Epsin) were determined. Phosphorylated Epsin and EpsinS357D formed a complex with α-adaptin less efficiently than wild type Epsin.